2'-N-Acetylparomamine
KEGG compound C17582

Properties:
- Formula: C14H27N3O8
- Exact mass: 365.1798
- Mol weight: 365.38

Reactions:
- UDP-N-acetyl-alpha-D-glucosamine + 2-Deoxystreptamine <=> UDP + 2'-N-Acetylparomamine (R08894, EC 2.4.1.283)
- 2'-N-Acetylparomamine + H2O <=> Paromamine + Acetate (R08895, EC 3.5.1.112)

Pathways:
- Neomycin, kanamycin and gentamicin biosynthesis (map00524)
- Biosynthesis of secondary metabolites (map01110)

Cross-references:
- PubChem: 96023927
- ChEBI: 65018
- NIKKAJI: J2.437.275H
